TDP-N-acetylfucosamine:lipid II N-acetylfucosaminyltransferase
Rhea reaction RHEA:28759

Enzyme classification: EC 2.4.1.325, TDP-N-acetylfucosamine:lipid II N-acetylfucosaminyltransferase
Equation: beta-D-ManNAcA-(1->4)-alpha-D-GlcNAc-di-trans,octa-cis-undecaprenyl diphosphate + dTDP-4-acetamido-4,6-dideoxy-alpha-D-galactose = alpha-D-FucNAc4-(1->4)-beta-D-ManNAcA-(1->4)-D-GlcNAc-undecaprenyl diphosphate + dTDP + H(+)
Left side:
- beta-D-ManNAcA-(1->4)-alpha-D-GlcNAc-di-trans,octa-cis-undecaprenyl diphosphate [β-D-ManNAcA-(1→4)-α-D-GlcNAc-1-diphospho-ditrans,polycis-undecaprenol(3−)]: CHEBI:61495; formula C71H113N2O18P2, charge -3; SMILES CC(=O)N[C@@H]1[C@H](O[C@H]2[C@H](O)[C@@H](NC(C)=O)[C@@H](OP(=O)([O-])OP(=O)([O-])OC/C=C(/C)CC/C=C(/C)CC/C=C(/C)CC/C=C(/C)CC/C=C(/C)CC/C=C(/C)CC/C=C(/C)CC/C=C(/C)CC/C=C(\C)CC/C=C(\C)CCC=C(C)C)O[C@@H]2CO)O[C@H](C(=O)[O-])[C@@H](O)[C@@H]1O
- dTDP-4-acetamido-4,6-dideoxy-alpha-D-galactose [dTDP-4-acetamido-4,6-dideoxy-α-D-galactose(2−)]: CHEBI:68493; formula C18H27N3O15P2, charge -2; SMILES CC(=O)N[C@@H]1[C@H](O)[C@@H](O)[C@@H](OP(=O)([O-])OP(=O)([O-])OC[C@H]2O[C@@H](n3cc(C)c(=O)[nH]c3=O)C[C@@H]2O)O[C@@H]1C
Right side:
- alpha-D-FucNAc4-(1->4)-beta-D-ManNAcA-(1->4)-D-GlcNAc-undecaprenyl diphosphate [α-D-FucNAc4-(1→4)-β-D-ManNAcA-(1→4)-D-GlcNAc-undecaprenyl diphosphate(3−)]: CHEBI:61496; formula C79H126N3O22P2, charge -3; SMILES CC(=O)N[C@@H]1[C@H](O[C@H]2[C@H](O)[C@@H](NC(C)=O)[C@@H](OP(=O)([O-])OP(=O)([O-])OC/C=C(/C)CC/C=C(/C)CC/C=C(/C)CC/C=C(/C)CC/C=C(/C)CC/C=C(/C)CC/C=C(/C)CC/C=C(/C)CC/C=C(\C)CC/C=C(\C)CCC=C(C)C)O[C@@H]2CO)O[C@H](C(=O)[O-])[C@@H](O[C@H]2O[C@H](C)[C@H](NC(C)=O)[C@H](O)[C@H]2O)[C@@H]1O
- dTDP [dTDP(3−)]: CHEBI:58369; formula C10H13N2O11P2, charge -3; SMILES Cc1cn([C@H]2C[C@H](O)[C@@H](COP(=O)([O-])OP(=O)([O-])[O-])O2)c(=O)[nH]c1=O
- H(+) [hydron]: CHEBI:15378; formula H, charge 1; SMILES [H+]
Reaction SMILES (left to right): CC(=O)N[C@@H]1[C@H](O[C@H]2[C@H](O)[C@@H](NC(C)=O)[C@@H](OP(=O)([O-])OP(=O)([O-])OC/C=C(/C)CC/C=C(/C)CC/C=C(/C)CC/C=C(/C)CC/C=C(/C)CC/C=C(/C)CC/C=C(/C)CC/C=C(/C)CC/C=C(\C)CC/C=C(\C)CCC=C(C)C)O[C@@H]2CO)O[C@H](C(=O)[O-])[C@@H](O)[C@@H]1O.CC(=O)N[C@@H]1[C@H](O)[C@@H](O)[C@@H](OP(=O)([O-])OP(=O)([O-])OC[C@H]2O[C@@H](N3C=C(C)C(=O)NC3=O)C[C@@H]2O)O[C@@H]1C>>CC(=O)N[C@@H]1[C@H](O[C@H]2[C@H](O)[C@@H](NC(C)=O)[C@@H](OP(=O)([O-])OP(=O)([O-])OC/C=C(/C)CC/C=C(/C)CC/C=C(/C)CC/C=C(/C)CC/C=C(/C)CC/C=C(/C)CC/C=C(/C)CC/C=C(/C)CC/C=C(\C)CC/C=C(\C)CCC=C(C)C)O[C@@H]2CO)O[C@H](C(=O)[O-])[C@@H](O[C@H]2O[C@H](C)[C@H](NC(C)=O)[C@H](O)[C@H]2O)[C@@H]1O.CC1=CN([C@H]2C[C@H](O)[C@@H](COP(=O)([O-])OP(=O)([O-])[O-])O2)C(=O)NC1=O.[H+]
Status: approved, chemically balanced.
Gene Ontology function: GO:0102031 4-acetamido-4,6-dideoxy-D-galactose transferase activity
Cross-references: EcoCyc FUC4NACTRANS-RXN; MetaCyc FUC4NACTRANS-RXN; KEGG R10303

Enzymes curated in Swiss-Prot (58 proteins, 58 organisms):
- Escherichia coli (strain K12): wecF, TDP-N-acetylfucosamine:lipid II N-acetylfucosaminyltransferase (P56258; experimental; PMID:11673418)
- Citrobacter koseri (strain ATCC BAA-895 / CDC 4225-83 / SGSC4696): wecF, TDP-N-acetylfucosamine:lipid II N-acetylfucosaminyltransferase (A8ACU5; by sequence model)
- Escherichia coli (strain 55989 / EAEC): wecF, TDP-N-acetylfucosamine:lipid II N-acetylfucosaminyltransferase (B7L8D5; by sequence model)
- Escherichia coli (strain ATCC 8739 / DSM 1576 / NBRC 3972 / NCIMB 8545 / WDCM 00012 / Crooks): wecF, TDP-N-acetylfucosamine:lipid II N-acetylfucosaminyltransferase (B1IWA7; by sequence model)
- Escherichia coli (strain K12 / DH10B): wecF, TDP-N-acetylfucosamine:lipid II N-acetylfucosaminyltransferase (B1XAG4; by sequence model)
- Escherichia coli (strain K12 / MC4100 / BW2952): wecF, TDP-N-acetylfucosamine:lipid II N-acetylfucosaminyltransferase (C4ZZ60; by sequence model)
- Escherichia coli (strain SE11): wecF, TDP-N-acetylfucosamine:lipid II N-acetylfucosaminyltransferase (B6I4D0; by sequence model)
- Escherichia coli (strain SMS-3-5 / SECEC): wecF, TDP-N-acetylfucosamine:lipid II N-acetylfucosaminyltransferase (B1LLW6; by sequence model)
- Escherichia coli (strain UTI89 / UPEC): wecF, TDP-N-acetylfucosamine:lipid II N-acetylfucosaminyltransferase (Q1R4E3; by sequence model)
- Escherichia coli O127:H6 (strain E2348/69 / EPEC): wecF, TDP-N-acetylfucosamine:lipid II N-acetylfucosaminyltransferase (B7UNB1; by sequence model)
- Escherichia coli O139:H28 (strain E24377A / ETEC): wecF, TDP-N-acetylfucosamine:lipid II N-acetylfucosaminyltransferase (A7ZTZ6; by sequence model)
- Escherichia coli O157:H7: wecF, TDP-N-acetylfucosamine:lipid II N-acetylfucosaminyltransferase (Q8XAQ8; by sequence model)
- Escherichia coli O157:H7 (strain EC4115 / EHEC): wecF, TDP-N-acetylfucosamine:lipid II N-acetylfucosaminyltransferase (B5YY41; by sequence model)
- Escherichia coli O17:K52:H18 (strain UMN026 / ExPEC): wecF, TDP-N-acetylfucosamine:lipid II N-acetylfucosaminyltransferase (B7NF98; by sequence model)
- Escherichia coli O1:K1 / APEC: wecF, TDP-N-acetylfucosamine:lipid II N-acetylfucosaminyltransferase (A1AHW2; by sequence model)
- Escherichia coli O45:K1 (strain S88 / ExPEC): wecF, TDP-N-acetylfucosamine:lipid II N-acetylfucosaminyltransferase (B7MH57; by sequence model)
- Escherichia coli O6:H1 (strain CFT073 / ATCC 700928 / UPEC): wecF, TDP-N-acetylfucosamine:lipid II N-acetylfucosaminyltransferase (Q8FBP9; by sequence model)
- Escherichia coli O6:K15:H31 (strain 536 / UPEC): wecF, TDP-N-acetylfucosamine:lipid II N-acetylfucosaminyltransferase (Q0TAT1; by sequence model)
- Escherichia coli O7:K1 (strain IAI39 / ExPEC): wecF, TDP-N-acetylfucosamine:lipid II N-acetylfucosaminyltransferase (B7NTE9; by sequence model)
- Escherichia coli O8 (strain IAI1): wecF, TDP-N-acetylfucosamine:lipid II N-acetylfucosaminyltransferase (B7M5E0; by sequence model)
- Escherichia coli O81 (strain ED1a): wecF, TDP-N-acetylfucosamine:lipid II N-acetylfucosaminyltransferase (B7MR14; by sequence model)
- Escherichia coli O9:H4 (strain HS): wecF, TDP-N-acetylfucosamine:lipid II N-acetylfucosaminyltransferase (A8A6P8; by sequence model)
- Escherichia fergusonii (strain ATCC 35469 / DSM 13698 / CCUG 18766 / IAM 14443 / JCM 21226 / LMG 7866 / NBRC 102419 / NCTC 12128 / CDC 0568-73): wecF, TDP-N-acetylfucosamine:lipid II N-acetylfucosaminyltransferase (B7LU63; by sequence model)
- Pectobacterium atrosepticum (strain SCRI 1043 / ATCC BAA-672) (Erwinia carotovora subsp. atroseptica): wecF, TDP-N-acetylfucosamine:lipid II N-acetylfucosaminyltransferase (Q6CZF0; by sequence model)
- Pectobacterium carotovorum subsp. carotovorum (strain PC1): wecF, TDP-N-acetylfucosamine:lipid II N-acetylfucosaminyltransferase (C6DHE4; by sequence model)
- Photorhabdus laumondii subsp. laumondii (strain DSM 15139 / CIP 105565 / TT01) (Photorhabdus luminescens subsp. laumondii): wecF, TDP-N-acetylfucosamine:lipid II N-acetylfucosaminyltransferase (Q7MYM4; by sequence model)
- Salmonella agona (strain SL483): wecF, TDP-N-acetylfucosamine:lipid II N-acetylfucosaminyltransferase (B5EZ52; by sequence model)
- Salmonella arizonae (strain ATCC BAA-731 / CDC346-86 / RSK2980): wecF, TDP-N-acetylfucosamine:lipid II N-acetylfucosaminyltransferase (A9MJ17; by sequence model)
- Salmonella choleraesuis (strain SC-B67): wecF, TDP-N-acetylfucosamine:lipid II N-acetylfucosaminyltransferase (Q57HS4; by sequence model)
- Salmonella dublin (strain CT_02021853): wecF, TDP-N-acetylfucosamine:lipid II N-acetylfucosaminyltransferase (B5FN86; by sequence model)
- Salmonella enteritidis PT4 (strain P125109): wecF, TDP-N-acetylfucosamine:lipid II N-acetylfucosaminyltransferase (B5QVI4; by sequence model)
- Salmonella gallinarum (strain 287/91 / NCTC 13346): wecF, TDP-N-acetylfucosamine:lipid II N-acetylfucosaminyltransferase (B5RFR1; by sequence model)
- Salmonella heidelberg (strain SL476): wecF, TDP-N-acetylfucosamine:lipid II N-acetylfucosaminyltransferase (B4TB25; by sequence model)
- Salmonella newport (strain SL254): wecF, TDP-N-acetylfucosamine:lipid II N-acetylfucosaminyltransferase (B4SZ38; by sequence model)
- Salmonella paratyphi A (strain AKU_12601): wecF, TDP-N-acetylfucosamine:lipid II N-acetylfucosaminyltransferase (B5BIU1; by sequence model)
- Salmonella paratyphi A (strain ATCC 9150 / SARB42): wecF, TDP-N-acetylfucosamine:lipid II N-acetylfucosaminyltransferase (Q5PKK9; by sequence model)
- Salmonella paratyphi B (strain ATCC BAA-1250 / SPB7): wecF, TDP-N-acetylfucosamine:lipid II N-acetylfucosaminyltransferase (A9MXG5; by sequence model)
- Salmonella paratyphi C (strain RKS4594): wecF, TDP-N-acetylfucosamine:lipid II N-acetylfucosaminyltransferase (C0Q3A6; by sequence model)
- Salmonella schwarzengrund (strain CVM19633): wecF, TDP-N-acetylfucosamine:lipid II N-acetylfucosaminyltransferase (B4TNU5; by sequence model)
- Salmonella typhi: wecF, TDP-N-acetylfucosamine:lipid II N-acetylfucosaminyltransferase (Q8Z395; by sequence model)
- Salmonella typhimurium (strain LT2 / SGSC1412 / ATCC 700720): wecF, TDP-N-acetylfucosamine:lipid II N-acetylfucosaminyltransferase (Q9L6Q8; by sequence model)
- Serratia proteamaculans (strain 568): wecF, TDP-N-acetylfucosamine:lipid II N-acetylfucosaminyltransferase (A8G840; by sequence model)
- Shigella boydii serotype 18 (strain CDC 3083-94 / BS512): wecF, TDP-N-acetylfucosamine:lipid II N-acetylfucosaminyltransferase (B2TU00; by sequence model)
- Shigella boydii serotype 4 (strain Sb227): wecF, TDP-N-acetylfucosamine:lipid II N-acetylfucosaminyltransferase (Q31UJ1; by sequence model)
- Shigella dysenteriae serotype 1 (strain Sd197): wecF, TDP-N-acetylfucosamine:lipid II N-acetylfucosaminyltransferase (Q329X1; by sequence model)
- Shigella flexneri: wecF, TDP-N-acetylfucosamine:lipid II N-acetylfucosaminyltransferase (Q83PH8; by sequence model)
- Shigella flexneri serotype 5b (strain 8401): wecF, TDP-N-acetylfucosamine:lipid II N-acetylfucosaminyltransferase (Q0SYY3; by sequence model)
- Shigella sonnei (strain Ss046): wecF, TDP-N-acetylfucosamine:lipid II N-acetylfucosaminyltransferase (Q3YVH0; by sequence model)
- Yersinia enterocolitica serotype O:8 / biotype 1B (strain NCTC 13174 / 8081): wecF, TDP-N-acetylfucosamine:lipid II N-acetylfucosaminyltransferase (A1JI79; by sequence model)
- Yersinia pestis: wecF, TDP-N-acetylfucosamine:lipid II N-acetylfucosaminyltransferase (Q8ZAF0; by sequence model)
- Yersinia pestis (strain Pestoides F): wecF, TDP-N-acetylfucosamine:lipid II N-acetylfucosaminyltransferase (A4TRB6; by sequence model)
- Yersinia pestis bv. Antiqua (strain Angola): wecF, TDP-N-acetylfucosamine:lipid II N-acetylfucosaminyltransferase (A9R8I9; by sequence model)
- Yersinia pestis bv. Antiqua (strain Antiqua): wecF, TDP-N-acetylfucosamine:lipid II N-acetylfucosaminyltransferase (Q1CBP2; by sequence model)
- Yersinia pestis bv. Antiqua (strain Nepal516): wecF, TDP-N-acetylfucosamine:lipid II N-acetylfucosaminyltransferase (Q1CNJ1; by sequence model)
- Yersinia pseudotuberculosis serotype I (strain IP32953): wecF, TDP-N-acetylfucosamine:lipid II N-acetylfucosaminyltransferase (Q66G07; by sequence model)
- Yersinia pseudotuberculosis serotype IB (strain PB1/+): wecF, TDP-N-acetylfucosamine:lipid II N-acetylfucosaminyltransferase (B2K058; by sequence model)
- Yersinia pseudotuberculosis serotype O:1b (strain IP 31758): wecF, TDP-N-acetylfucosamine:lipid II N-acetylfucosaminyltransferase (A7FD60; by sequence model)
- Yersinia pseudotuberculosis serotype O:3 (strain YPIII): wecF, TDP-N-acetylfucosamine:lipid II N-acetylfucosaminyltransferase (B1JPZ9; by sequence model)

Literature: PMID:11673418
